# CYP3A4 inhibitor
KEGG drug group DG01522

Class
  Metabolizing enzyme inhibitor
  DG02852  CYP3A/CYP3A4 inhibitor

Members
  D00282  Clotrimazole (JP18/USP/INN)  <JP/US>
  Cimetidine
  D00295  Cimetidine (JP18/USP/INN)  <JP/US>
  D03503  Cimetidine hydrochloride (USP)  <US>
  D10246  Omeprazole, clarithromycin and amoxicillin
  D08774  Amoxicillin hydrate, clarithromycin and lansoprazole  <US>
  D10519  Rabeprazole, amoxicillin and clarithromycin  <JP>
  D10775  Vonoprazan, amoxicillin and clarithromycin  <JP>
  Aprepitant
  D02968  Aprepitant (JAN/USP/INN)  <JP/US>
  D10895  Fosaprepitant (INN)
  D06597  Fosaprepitant dimeglumine (USAN); Fosaprepitant meglumine (JAN)  <JP/US>
  D09394  Fidaxomicin (JAN/USAN)  <JP/US>
  Teneligliptin
  D08616  Teneligliptin (INN)
  D09756  Teneligliptin hydrobromide hydrate (JAN)  <JP>
  D11968  Teneligliptin hydrobromide (JAN)
  Berotralstat
  D11673  Berotralstat (USAN/INN)
  D11674  Berotralstat hydrochloride (JAN/USAN)  <JP/US>
  Verapamil
  D02356  Verapamil (USAN/INN)
  D00619  Verapamil hydrochloride (JP18/USP)  <JP/US>
  D00351  Ketoconazole (JP18/USP)  <JP/US>
  Fluconazole
  D00322  Fluconazole (JP18/USP/INN)  <JP/US>
  D01429  Fosfluconazole (JAN/INN)  <JP>
  D01980  Luliconazole (JAN/USAN/INN)  <JP/US>
  Bromocriptine
  D03165  Bromocriptine (USAN/INN)
  D00780  Bromocriptine mesylate (USP); Bromocriptine mesilate (JP18)  <JP/US>
  Ethinylestradiol
  D00554  Ethinyl estradiol (USP); Ethinylestradiol (JP18/INN)  <JP>
  D07928  Ethinylestradiol propanesulfonate
  Midecamycin
  D01339  Midecamycin (JP18/INN)
  D01636  Midecamycin acetate (JP18)
  Josamycin
  D01235  Josamycin (JP18/USAN/INN)
  D05351  Josamycin propionate (JP18)
  D01322  Troleandomycin (USAN/INN); Triacetyloleandomycin (JAN)
  Clarithromycin
  D00276  Clarithromycin (JP18/USP/INN)  <JP/US>
  D07710  Clarithromycin lactobionate
  D00854  Quinupristin and dalfopristin
  D00350  Itraconazole (JP18/USP)  <JP/US>
  D02555  Posaconazole (JAN/USAN/INN)  <JP/US>
  Indinavir
  C07051  Indinavir
  D03833  Indinavir (USAN)
  D00897  Indinavir sulfate (USP)
  D02861  Indinavir sulfate ethanolate (JAN)
  Nelfinavir
  D08259  Nelfinavir (INN)
  D00899  Nelfinavir mesylate (USAN/INN); Nelfinavir mesilate (JAN)  <US>
  Fosamprenavir
  D02497  Fosamprenavir (INN)
  D02867  Fosamprenavir calcium hydrate (JAN)
  D03835  Fosamprenavir calcium (USAN)  <US>
  D03837  Fosamprenavir sodium (USAN)
  Atazanavir
  D07471  Atazanavir (INN)
  D01276  Atazanavir sulfate (JAN/USAN)  <US>
  Darunavir
  D03656  Darunavir (USAN/INN)  <US>
  D06478  Darunavir ethanolate (JAN)  <JP/US>
  D12637  Darunavir hydrate  <US>
  D12752  Darunavir propylene glycolate  <US>
  D09012  Telaprevir (JAN/USAN/INN)
  D10582  Dasabuvir, ombitasvir, paritaprevir and ritonavir
  D10745  Ombitasvir, paritaprevir and ritonavir
  D00753  Sirolimus (JAN/USAN/INN)  <JP/US>
  D00961  Bicalutamide (JP18/USP/INN)  <JP/US>
  D00960  Anastrozole (JP18/USP/INN)  <JP/US>
  D00184  Cyclosporine (USP); Ciclosporin (JP18)  <JP/US>
  D05928  Stiripentol (JAN/USAN/INN)  <JP/US>
  D04641  Istradefylline (JAN/USAN/INN)  <JP/US>
  Fluvoxamine
  D07984  Fluvoxamine (INN)
  D00824  Fluvoxamine maleate (JP18/USP)  <JP/US>
  D08837  Aclidinium bromide (JAN/USAN/INN)  <JP/US>
  D00707  Fomepizole (JAN/USAN/INN)  <JP/US>
  D09799  Carotegrast methyl (JAN)  <JP>
